adora2b (ZFIN:ZDB-GENE-060511-1)
GO-CAM causal activity model. Organism: Danio rerio.

Annotated activities:
- adora2b acts causally upstream of or within regulation of hematopoietic progenitor cell differentiation [mutant phenotype: PMID 25870200]
- adora2b acts causally upstream of or within regulation of hematopoietic stem cell differentiation [mutant phenotype: PMID 25870200]
- adora2b acts causally upstream of or within endothelial to hematopoietic transition [mutant phenotype: PMID 25870200]